MNXR190424: Transport of 2-methylcrotonoyl-CoA into cytosol

Reaction: (2E)-2-methylbut-2-enoyl-CoA [side 1] = (2E)-2-methylbut-2-enoyl-CoA [side 2]
Mass and charge balanced. Transport between compartments.

The same reaction in each source database:
- BiGG 2MB2COAc (Transport of 2-methylcrotonoyl-CoA into cytosol): Trans-2-Methylbut-2-enoyl-CoA [cytosol] = Trans-2-Methylbut-2-enoyl-CoA [mitochondrion]
- ModelSEED rxn33056 (TR_met1150_c_x): Tiglyl-CoA [inside] = Tiglyl-CoA [outside]
- VMH 2MB2COAc: 2-methylcrotonoyl-CoA(4-) [mitochondrion] => 2-methylcrotonoyl-CoA(4-) [cytosol]
